anhydroecgonine methyl ester
Rattus norvegicus, Comparative Toxicogenomics Database, MeSH C068464

Interactions in context:
- [anhydroecgonine methyl ester co-treated with Cocaine] results in decreased expression of DRD1 protein (PMID 27129946)

Effects on cell and tissue processes:
- [anhydroecgonine methyl ester co-treated with Cocaine] results in increased dopamine biosynthetic process, in Brain, Nucleus Accumbens (PMID 27129946)
- anhydroecgonine methyl ester promotes the reaction [Cocaine affects dopamine biosynthetic process], in Brain, Neostriatum (PMID 27129946)
- anhydroecgonine methyl ester results in increased dopamine biosynthetic process, in Brain, Neostriatum (PMID 27129946)
